Signal-induced Ca2+ oscillations: Properties of a model based on (Ca2+)-induced Ca2+ release (CellML model, repository ModelEngineering/ExplorerSB)

Publication: PMID 1647878

This model has been built with the differential expressions in Dupont's 1991 paper. This file is known to run in PCEnv and COR, and parameters for constants (beta) can be altered to produce all diagrams of figure 2 in the paper. The current parameterization is set to reproduce beta = 60% (0.6). The initial conditions Z = 0.52 and Y = 0.93 were found by allowing the model to run till steady state at 100 seconds.
We consider a simple, minimal model for signal-induced Ca2+ oscillations based on Ca(2+)-induced Ca2+ release. The model takes into account the existence of two pools of intracellular Ca2+, namely, one sensitive to inositol 1,4,5 trisphosphate (InsP3) whose synthesis is elicited by the stimulus, and one insensitive to InsP3. The discharge of the latter pool into the cytosol is activated by cytosolic Ca2+. Oscillations in cytosolic Ca2+ arise in this model either spontaneously or in an appropriate range of external stimulation; these oscillations do not require the concomitant, periodic variation of InsP3. The following properties of the model are reviewed and compared with experimental observations: (a) Control of the frequency of Ca2+ oscillations by the external stimulus or extracellular Ca2+; (b) correlation of latency with period of Ca2+ oscillations obtained at different levels of stimulation; (c) effect of a transient increase in InsP3; (d) phase shift and transient suppression of Ca2+ oscillations by Ca2+ pulses, and (e) propagation of Ca2+ waves. It is shown that on all these counts the model provides a simple, unified explanation for a number of experimental observations in a variety of cell types. The model based on Ca(2+)-induced Ca2+ release can be extended to incorporate variations in the level of InsP3 as well as desensitization of the InsP3 receptor; besides accounting for the phenomena described by the minimal model, the extended model might also account for the occurrence of complex Ca2+ oscillations.
The complete original paper reference is cited below:
Signal-induced Ca2+ oscillations: properties of a model based on Ca(2+)-induced Ca2+ release, Dupont G, Berridge M.J, Goldbeter A, 1991, Cell Calcium 12, 73-85. PubMedID: 1647878

Component parameters
  values: v0 = 1 micromolar s, v1 = 7.3 micromolar s, beta = 0.6, VM2 = 65 micromolar s, VM3 = 500 micromolar s, KR = 2 micromolar, KA = 0.9 micromolar, kf = 1 per second, k = 10 per second, K2 = 1 micromolar, n = 2, m = 2, p = 4
  v2 = VM2 * Z^n / (K2^n + Z^n)
  v3 = VM3 * Y^m / (KR^m + Y^m) * Z^p / (KA^p + Z^p)
Component cytosol
  values: Z = 0.52 micromolar
  d(Z)/dtime = v0 + v1 * beta - v2 + v3 + kf * Y - k * Z
Component insensitive_pool
  values: Y = 0.93 micromolar
  d(Y)/dtime = v2 - v3 - kf * Y